Organism: Geobacillus kaustophilus (strain HTA426)

Sub-pathway: N-acetyl-alpha-D-glucosamine 1-phosphate from alpha-D-glucosamine 6-phosphate (route II)
Step 2 of 2: Bifunctional protein GlmU, gene glmU (GK0043), UniProt Q5L3V0, EC 2.7.7.23, 2.3.1.157
  alpha-D-glucosamine 1-phosphate + acetyl-CoA = N-acetyl-alpha-D-glucosamine 1-phosphate + CoA + H(+) [RHEA:13725]
  N-acetyl-alpha-D-glucosamine 1-phosphate + UTP + H(+) = UDP-N-acetyl-alpha-D-glucosamine + diphosphate [RHEA:13509]
  Cofactors: Mg(2+)
  Location: Cytoplasm
  Evidence for the pathway: by sequence model

Sub-pathway: UDP-N-acetyl-alpha-D-glucosamine from N-acetyl-alpha-D-glucosamine 1-phosphate
Step 1 of 1: Bifunctional protein GlmU, gene glmU (GK0043), UniProt Q5L3V0, EC 2.7.7.23, 2.3.1.157
  alpha-D-glucosamine 1-phosphate + acetyl-CoA = N-acetyl-alpha-D-glucosamine 1-phosphate + CoA + H(+) [RHEA:13725]
  N-acetyl-alpha-D-glucosamine 1-phosphate + UTP + H(+) = UDP-N-acetyl-alpha-D-glucosamine + diphosphate [RHEA:13509]
  Cofactors: Mg(2+)
  Location: Cytoplasm
  Evidence for the pathway: by sequence model

Pathway: UDP-N-acetyl-alpha-D-glucosamine biosynthesis (nucleotide-sugar biosynthesis) in Geobacillus kaustophilus (strain HTA426).
